arsenate reductase (EC 1.20.4.1): catalytic mechanism

Arsenate reductase (ArsC) from Staphylococcus aureus catalyses the reduction of arsenate to arsenite. It participates in the arsenic detoxification system of the gram-positive bacterium. ArsC also catalyses dephosphorylation in addition to reduction, although at a reduced efficiency. Arsenate reductase has a PTPase-I fold typical for low molecular weight tyrosine phosphatases which includes the catalytic P-loop and the similarity is corresponds to the similarity between arsenate and phosphate ions. The structural similarity of this fold has resulted in arsenate reductase displaying phosphatase activity in vitro as well as being able to reduce arsenate.
Reference protein: Arsenate reductase, arsC (P0A006) of Staphylococcus aureus
Reaction: 2 L-cysteine residue (CHEBI:29950) + arsenate(2-) (CHEBI:48597) + hydron (CHEBI:15378) => water (CHEBI:15377) + L-cystine residue (CHEBI:50058) + arsenite(1-) (CHEBI:29242)

Mechanism proposal 1 (rating 3 of 3): In the following mechanism, the main chain residues that are activating and stabilising the arsenite and Cys10 thiolate are omitted for clarity. Ser 17 hydrogen bonds to the thiol hydrogen of Cys 10, lowering the pKa and increasing the nucleophilicity of the thiol S atom. Arg 16 polarises the substrate, making the As atom more electrophilic. S atom of Cys 10 nucleophilically attacks the As of the arsenate substrate. The transition state is stabilised by Asp 105 via a water molecule. A hydroxyl group of arsenate is protonated by an acidic water molecule, and leaves, forming a Cys 10-HAsO3- intermediate. The Cys 82 S atom nucleophilically attacks Cys 10 S atom, forming a Cys10-Cys82 disulphide intermediate. Electrons from the As-S bond shuttle to the arsenic, giving the release of arsenite. The Cys 89 S atom attacks Cys 82 S atom, forming a Cys 82 - Cys 89 disulphide intermediate, and breaking the Cys 10 - Cys 82 disulphide and regenerating Cys 10. The Cys 89 S atom is nucleophilically attacked by an S atom of thioredoxin at the surface of ArsC. This breaks the Cys 82 - Cys 89 disulphide, and forms one between Cys 89 and thioredoxin. The second S atom of thioredoxin nucleophilically attacks the first S atom of thioredoxin, breaking the Cys 89 - thioredoxin disulphide, and forming reduced thioredoxin.
Step 1. Thiolate of Cys10 attacks the arsenate substrate in a nucleophilic substitution reaction that releases water.
Step 2. Thiolate of Cys82 attacks the sulfur of Cys10 in a nucleophilic substitution reaction that releases the arsenite product, and creates a disulfide bond between Cys10 and Cys82.
Step 3. Thiolate of Cys89 attacks the sulfur of Cys82 in a nucleophilic substitution reaction that transfers the disulfide bond to Cys89-Cys82 and releases Cys10.
Step 4. The disulfide bond between Cys82 and Cys89 is transferred to Cys82 and the thioredoxin acceptor in a nucleophilic substitution reaction that releases Cys89.
Step 5. The disulfide bond between Cys82 and thioredoxin is transferred to the second thiolate of thioredoxin in a nucleophilic substitution reaction, regenerating the enzyme and producing the fully oxidised thioredoxin.
Chemical components: cyclisation, enzyme-substrate complex formation, intermediate terminated, overall product formed, bimolecular nucleophilic substitution, native state of enzyme regenerated, enzyme-substrate complex cleavage, intermediate collapse, decyclisation, overall reactant used, intermediate formation, proton transfer, intramolecular nucleophilic substitution
References: Interplay Between Ion Binding and Catalysis in the Thioredoxin-coupled Arsenate Reductase Family (PMID:16797027); Arsenate Reduction: Thiol Cascade Chemistry with Convergent Evolution (PMID:16905151); All intermediates of the arsenate reductase mechanism, including an intramolecular dynamic disulfide cascade (PMID:12072565); Site-Directed Mutagenesis, Kinetic, and Spectroscopic Studies of the P-Loop Residues in a Low Molecular Weight Protein Tyrosine Phosphatase† (PMID:8885840)

Catalytic residues:
- Ser14 (Ser14 in PDB 1ljl chain A, CATH 3.40.50.2300), main-N: electrostatic stabiliser, hydrogen bond donor
- Arg16 (Arg16 in PDB 1ljl chain A, CATH 3.40.50.2300), main-N: electrostatic stabiliser, hydrogen bond donor
- Thr63 (Thr63 in PDB 1ljl chain A, CATH 3.40.50.2300): 
- Asp65 (Asp65 in PDB 1ljl chain A, CATH 3.40.50.2300): 
- Asn13 (Asn13 in PDB 1ljl chain A, CATH 3.40.50.2300): 
- Ser36 (Ser36 in PDB 1ljl chain A, CATH 3.40.50.2300): 
- Cys10 (Cys10 in PDB 1ljl chain A, CATH 3.40.50.2300): electrofuge, electrophile, nucleofuge, nucleophile
- Thr11 (Thr11 in PDB 1ljl chain A, CATH 3.40.50.2300), main-N: electrostatic stabiliser, hydrogen bond donor
- Gly12 (Gly12 in PDB 1ljl chain A, CATH 3.40.50.2300), main-N: electrostatic stabiliser, hydrogen bond donor
- Asn13 (Asn13 in PDB 1ljl chain A, CATH 3.40.50.2300), main-N: electrostatic stabiliser, hydrogen bond donor
- Asp105 (Asp105 in PDB 1ljl chain A, CATH 3.40.50.2300): electrostatic stabiliser, hydrogen bond acceptor
- Cys82 (Cys82 in PDB 1ljl chain A, CATH 3.40.50.2300): electrofuge, electrophile, hydrogen bond acceptor, nucleofuge, nucleophile
- Cys89 (Cys89 in PDB 1ljl chain A, CATH 3.40.50.2300): hydrogen bond acceptor, nucleofuge, nucleophile
- Ser17 (Ser17 in PDB 1ljl chain A, CATH 3.40.50.2300): electrostatic stabiliser, hydrogen bond donor
- Cys15 (Cys15 in PDB 1ljl chain A, CATH 3.40.50.2300), main-N: electrostatic stabiliser, hydrogen bond donor
- Arg16 (Arg16 in PDB 1ljl chain A, CATH 3.40.50.2300): electrostatic stabiliser
